Quinethazone Action Pathway (old) (SMP0000091, PW000330)

Organism: Homo sapiens
Category: Metabolite Pathway / Drug Action

Summary:
Quinethazone, also known under the brand-name Hydromox, is a pharmacologically-active small molecule that belongs to a class of drugs called thiazides. Thiazides and thiazide-like drugs are diuretics commonly employed to control hypertension. The short term mechanism of action is relatively well-understood: thiazides inhibit sodium-chloride co-transport into the renal distal convoluted tubule of the nephron and therefore increase fluid loss which decreases extracellular fluid (ECF), plasma volume, and ultimately blood pressure. In the case of quinethazone, it inhibits the sodium-chloride symporter, solute carrier family 12 member 3. Thiazides also inhibit sodium ion transport. However, the long-term mechanism of action isn’t as well-characterized and it is thought that other processes beyond regulating plasma and ECF volumes are involved as these two volumes return to baseline within 4-6 weeks of first use of thiazides.

Proteins:
Sodium/potassium-transporting ATPase subunit alpha-3 (ATP1A3, P13637); Solute carrier family 22 member 2 (SLC22A2, O15244); ATPase, (Na+)/K+ transporting, beta 4 polypeptide (B7ZKV8); Chloride channel protein ClC-Ka (CLCNKA, P51800); Sodium/potassium-transporting ATPase subunit gamma (FXYD2, P54710); Large neutral amino acids transporter small subunit 2 (SLC7A8, Q9UHI5); Sodium/potassium-transporting ATPase subunit beta-3 (ATP1B3, P54709); Solute carrier family 12 member 6 (SLC12A6, Q9UHW9); Sodium- and chloride-dependent transporter XTRP3 (SLC6A20, Q9NP91); Solute carrier family 22 member 6 (SLC22A6, Q4U2R8); 4F2 cell-surface antigen heavy chain (SLC3A2, P08195); Y+L amino acid transporter 1 (SLC7A7, Q9UM01); Y+L amino acid transporter 2 (SLC7A6, Q92536); Sodium/potassium-transporting ATPase subunit beta-1 (ATP1B1, P05026); Amiloride-sensitive sodium channel subunit delta (SCNN1D, P51172); Solute carrier family 12 member 3 (SLC12A3, P55017); Amiloride-sensitive sodium channel subunit beta (SCNN1B, P51168); Sodium/potassium-transporting ATPase subunit beta-2 (ATP1B2, P14415); Excitatory amino acid transporter 3 (SLC1A1, P43005); Sodium/potassium-transporting ATPase subunit alpha-4 (ATP1A4, Q13733); Urea transporter 2 (SLC14A2, Q15849); Sodium/potassium-transporting ATPase subunit alpha-1 (ATP1A1, P05023); Sodium-coupled neutral amino acid transporter 4 (SLC38A4, Q969I6); Amiloride-sensitive sodium channel subunit alpha (SCNN1A, P37088); B(0,+)-type amino acid transporter 1 (SLC7A9, P82251); Neutral and basic amino acid transport protein rBAT (SLC3A1, Q07837); Large neutral amino acids transporter small subunit 1 (SLC7A5, Q01650); Mineralocorticoid receptor (NR3C2, P08235); Amiloride-sensitive sodium channel subunit gamma (SCNN1G, P51170); Sodium/potassium-transporting ATPase subunit alpha-2 (ATP1A2, P50993); Solute carrier family 12 member 1 (SLC12A1, Q13621)

Metabolites:
Aldosterone; Chloride ion; Hydrogen carbonate; Imino acids; L-Amino acid; L-Cysteine; Large Neutral Amino Acids; Organic Anion; Organic Cation; Potassium; Quinethazone; Sodium; Urea

Steps:
1. Transport: L-Cysteine [Extracellular Space] => L-Cysteine [Cytosol]; transporter: Neutral and basic amino acid transport protein rBAT/B(0,+)-type amino acid transporter 1 (SLC3A1, SLC7A9)
2. Transport: Organic Anion [Cytosol] => Organic Anion [Extracellular Space]; transporter: Solute carrier family 22 member 6 (SLC22A6)
3. Transport: Chloride ion [Cytosol] + Potassium [Cytosol] => Chloride ion [Extracellular Space] + Potassium [Extracellular Space]; transporter: Solute carrier family 12 member 6 (SLC12A6)
4. Transport: Sodium [Extracellular Space] + 2 Chloride ion [Extracellular Space] + Potassium [Extracellular Space] => 2 Chloride ion [Cytosol] + Potassium [Cytosol] + Sodium [Cytosol]; transporter: Solute carrier family 12 member 1 (SLC12A1)
5. Transport: Sodium [Extracellular Space] + Chloride ion [Extracellular Space] => Chloride ion [Cytosol] + Sodium [Cytosol]; transporter: Solute carrier family 12 member 3 (SLC12A3)
6. Transport: Chloride ion [Cytosol] => Chloride ion [Extracellular Space]; transporter: Chloride channel protein ClC-Ka (CLCNKA)
7. Transport: Imino acids [Extracellular Space] + Sodium [Extracellular Space] + Chloride ion [Extracellular Space] => Imino acids [Cytosol] + Chloride ion [Cytosol] + Sodium [Cytosol]; transporter: Sodium- and chloride-dependent transporter XTRP3 (SLC6A20)
8. Transport: 3 Sodium [Cytosol] + 2 Potassium [Extracellular Space] => 3 Sodium [Extracellular Space] + 2 Potassium [Cytosol]; transporter: Sodium/potassium ATPase (ATP1B2, ATP1A1, ATP1B1, FXYD2, ATP1A4, ATP1A2, ATP1B3, ATP1A3)
9. Transport: Organic Cation [Cytosol] => Organic Cation [Extracellular Space]; transporter: Solute carrier family 22 member 2 (SLC22A2)
10. Transport: Sodium [Extracellular Space] => Sodium [Cytosol]; transporter: Epithelial Sodium Channel (SCNN1G, SCNN1D, SCNN1B, SCNN1A)
11. Transport: Quinethazone [Cytosol] => Quinethazone [Extracellular Space]; transporter: Solute carrier family 22 member 6 (SLC22A6)
12. Transport: Large Neutral Amino Acids [Cytosol] => Large Neutral Amino Acids [Extracellular Space]; transporter: SLC3A2/4F2hc Large neutral amino acids transporter small subunit 1 (SLC7A5, SLC3A2), SLC3A2/4F2hc Large neutral amino acids transporter small subunit 2 (SLC7A8, SLC3A2)
13. Transport: Sodium [Extracellular Space] + L-Amino acid [Extracellular Space] => L-Amino acid [Cytosol] + Sodium [Cytosol]; transporter: Excitatory amino acid transporter 3 (SLC1A1)
14. Transport: L-Amino acid [Cytosol] + Sodium [Cytosol] => Sodium [Extracellular Space] + L-Amino acid [Extracellular Space]; transporter: Sodium-coupled neutral amino acid transporter 4 (SLC38A4)
15. Transport: L-Amino acid [Cytosol] + Sodium [Cytosol] => Sodium [Extracellular Space] + L-Amino acid [Extracellular Space]; transporter: SLC3A2/4F2hc Y+L amino acid transporter 2 (SLC3A2, SLC7A6), SLC3A2/4F2hc Y+L amino acid transporter 1 (SLC7A7, SLC3A2)
16. Transport: Hydrogen carbonate [Extracellular Space] => Hydrogen carbonate [Cytosol]
17. Transport: Hydrogen carbonate [Cytosol] => Hydrogen carbonate [Extracellular Space]
18. Transport: Urea [Cytosol] => Urea [Extracellular Space]; transporter: Urea transporter 2 (SLC14A2)
19. Transport: Urea [Extracellular Space] => Urea [Cytosol]; transporter: Urea transporter 2 (SLC14A2)

Regulation:
Inhibition (-): Quinethazone inhibition of Solute carrier family 12 member 3; Quinethazone [Extracellular Space]; Solute carrier family 12 member 3 (SLC12A3) [Cell Membrane]

Linked pathways:
Quinethazone inhibition of Solute carrier family 12 member 3; Transcription/Translation (SMP0000019) via Epithelial Sodium Channel, Sodium/potassium ATPase, Active Mineralocorticoid receptor (Homo sapiens)_Aldosterone

References:
PMID 10653443, PMID 1092541, PMID 29126136, PMID 29140435, PMID 2904515, PMID 8812482, PMID 12112667, PMID 8528245, PMID 15644426, PMID 17502342, PMID 15914676, PMID 2430951, PMID 7536695, PMID 14702039